Organism: Bacillus mycoides (strain KBAB4) (Bacillus weihenstephanensis)

Member: tRNA (guanine-N(7)-)-methyltransferase, gene trmB (BcerKBAB4_4530), UniProt A9VKK9, EC 2.1.1.33
  guanosine(46) in tRNA + S-adenosyl-L-methionine = N(7)-methylguanosine(46) in tRNA + S-adenosyl-L-homocysteine [RHEA:42708]
  Evidence for the pathway: by sequence model

Pathway: N(7)-methylguanine-tRNA biosynthesis (trna modification) in Bacillus mycoides (strain KBAB4) (Bacillus weihenstephanensis).
